4-Aminobutanoate Degradation (MetaCyc pathway class)

ModelSEED biochemistry holds 15 reactions in this class.

Broader classes: Amine and Polyamine Degradation; Degradation/Utilization/Assimilation

Pathways whose reactions all fall in this class (12):
- 4-aminobutanoate degradation I (2 reactions)
- 4-aminobutanoate degradation II (2 reactions)
- 4-aminobutanoate degradation III (4 reactions)
- 4-aminobutanoate degradation IV (2 reactions)
- 4-aminobutanoate degradation V (8 reactions)
- GABA shunt (6 reactions)
- L-glutamate biosynthesis II (3 reactions)
- L-glutamate biosynthesis III (1 reactions)
- L-glutamate degradation I (1 reactions)
- L-glutamate degradation IX (via 4-aminobutanoate) (1 reactions)
- L-glutamate degradation X (3 reactions)
- superpathway of 4-aminobutanoate degradation (3 reactions)